Cisplatin
organism not stated, Comparative Toxicogenomics Database, MeSH D002945

Cisplatin results in increased expression of:
- CYBB, ICAM1, IL1B, NOX4, TNF, VCAM1 (PMID 21884784)
- HIPK2 (PMID 21928122)
- TNFRSF10B (PMID 21877938)

Cisplatin binds to protein:
- ATOX1 (PMID 24789146)
- ATP7A (PMID 24983998)

Cisplatin results in increased expression of protein:
- TP53, TP73 (PMID 21837762)

Cisplatin results in increased phosphorylation of protein:
- ATP7B (PMID 17978167)

Cisplatin results in increased activity of protein:
- CASP3 (PMID 22269388)

Cisplatin results in decreased expression of:
- CFLAR (PMID 21877938)

Cisplatin results in decreased activity of protein:
- MGMT (PMID 15865103)

Cisplatin results in increased oxidation of protein:
- RAC1 (PMID 17128987)

Cisplatin results in increased degradation of protein:
- SLC31A1 (PMID 20194531)

Interactions in context:
- ABCC1 affects the susceptibility to Cisplatin (PMID 21981718)
- ANXA4 results in decreased susceptibility to Cisplatin (PMID 21636539)
- ATAD3A results in decreased susceptibility to Cisplatin (PMID 21584487)
- ATOX1 protein binds to Cisplatin (PMID 23751120)
- Adenosine Triphosphate promotes the reaction [ATP7B protein results in increased transport of Cisplatin] (PMID 17978167)
- ATP7B protein affects the susceptibility to Cisplatin (PMID 12509969, 19141620, 23803742)
- ATP7B protein binds to and results in increased transport of Cisplatin (PMID 17978167)
- ATP7B protein results in decreased susceptibility to Cisplatin (PMID 12820478, 12869652)
- ATP7B protein results in increased susceptibility to Cisplatin (PMID 11802810, 12216079)
- Cisplatin binds to and affects the localization of ATP7B protein (PMID 23803742)
- Cisplatin binds to and results in increased phosphorylation of ATP7B protein (PMID 19141620)
- Cisplatin inhibits the reaction [Adenosine Triphosphate promotes the reaction [ATP7B protein results in increased transport of Copper]] (PMID 17978167)
- Copper inhibits the reaction [Adenosine Triphosphate promotes the reaction [ATP7B protein results in increased transport of Cisplatin]] (PMID 17978167)
- AURKA protein mutant form inhibits the reaction [JAK2 gene mutant form results in decreased susceptibility to Cisplatin] (PMID 21557940)
- AURKA results in decreased susceptibility to Cisplatin (PMID 21557940)
- BCL2 affects the susceptibility to Cisplatin (PMID 21981718)
- BCL2 protein inhibits the reaction [Cisplatin affects the localization of CYCS protein] (PMID 21527773)
- BCL2 protein results in decreased susceptibility to Cisplatin (PMID 21527773)
- [benzyloxycarbonylleucyl-leucyl-leucine aldehyde inhibits the reaction [Cisplatin results in increased phosphorylation of and results in increased degradation of BCL2L11 protein]] which results in increased susceptibility to Cisplatin (PMID 21561860)
- Cisplatin results in increased phosphorylation of and results in increased degradation of BCL2L11 protein (PMID 21561860)
- [Cisplatin results in increased phosphorylation of and results in increased degradation of BCL2L11 protein] which results in decreased susceptibility to Cisplatin (PMID 21561860)
- MAPK1 mutant form inhibits the reaction [Cisplatin results in increased phosphorylation of and results in increased degradation of BCL2L11 protein] (PMID 21561860)
- MAPK3 mutant form inhibits the reaction [Cisplatin results in increased phosphorylation of and results in increased degradation of BCL2L11 protein] (PMID 21561860)
- DNAJC15 protein results in increased susceptibility to Cisplatin (PMID 23530063)
- EPOR results in decreased susceptibility to Cisplatin (PMID 21860424)
- [GJB2 protein co-treated with GJB1 protein] results in increased susceptibility to Cisplatin (PMID 23747833)
- oleylamide inhibits the reaction [[GJB2 protein co-treated with GJB1 protein] results in increased susceptibility to Cisplatin] (PMID 23747833)
- Tretinoin promotes the reaction [[GJB2 protein co-treated with GJB1 protein] results in increased susceptibility to Cisplatin] (PMID 23747833)
- GSTO1 results in decreased susceptibility to Cisplatin (PMID 21636539)
- JAK2 protein mutant form results in decreased susceptibility to Cisplatin (PMID 21557940)
- Cisplatin results in increased phosphorylation of and results in increased activity of MAPK1 protein (PMID 21561860)
- Cisplatin results in increased phosphorylation of and results in increased activity of MAPK3 protein (PMID 21561860)
- [ABT-737 co-treated with Cisplatin] results in decreased activity of MCL1 protein (PMID 21880625)
- PARP1 results in decreased susceptibility to Cisplatin (PMID 21884784)
- [Cisplatin results in decreased activity of PPARA protein] which results in decreased oxidation of Fatty Acids (PMID 16316343)
- Fibric Acids inhibits the reaction [[Cisplatin results in decreased activity of PPARA protein] which results in decreased oxidation of Fatty Acids] (PMID 16316343)
- PRDX2 results in decreased susceptibility to Cisplatin (PMID 21636539)
- PRDX6 results in decreased susceptibility to Cisplatin (PMID 21636539)
- Cisplatin results in increased oxidation of and results in decreased activity of RHOA protein (PMID 17128987)
- [Cimetidine results in decreased activity of SLC22A2 protein] which results in decreased uptake of Cisplatin (PMID 19144690)
- SLC22A2 protein polymorphism results in decreased susceptibility to Cisplatin (PMID 21599003)
- [Glutathione results in increased expression of SLC31A1] which results in increased transport of Cisplatin (PMID 22914438)
- SLC31A1 protein results in increased transport of Cisplatin (PMID 22670529)
- [CPG-oligonucleotide results in increased activity of TLR9] which results in increased susceptibility to Cisplatin (PMID 21823020)
- TLX3 gene modified form affects the susceptibility to Cisplatin (PMID 21617853)
- TLX3 results in increased susceptibility to Cisplatin (PMID 21617853)
- Cisplatin results in decreased expression of and results in increased degradation of TP73 protein alternative form (PMID 21837762)
- [Cisplatin results in increased activity of TRPV1 protein] which results in increased abundance of Reactive Oxygen Species (PMID 20712533)
- TRPV1 results in increased susceptibility to Cisplatin (PMID 20712533)

Effects on cell and tissue processes:
- [TNFSF10 co-treated with Cisplatin] results in increased apoptotic process, in Epithelium, Cell Line, Tumor (PMID 11472983)
- TP53 protein promotes the reaction [Cisplatin results in increased apoptotic process], in HeLa Cells (PMID 10665656)
- Caffeine inhibits the reaction [Cisplatin results in decreased cell cycle] (PMID 10571245)
- 7-hydroxystaurosporine promotes the reaction [Cisplatin results in increased cell death] (PMID 10571245)
- Caffeine promotes the reaction [Cisplatin results in increased cell death] (PMID 10571245)
- Cisplatin results in increased cell death (PMID 10571245)
- [tangeretin results in increased susceptibility to Cisplatin] which results in increased cell death, in Ovary (PMID 27616468)
- Cisplatin results in decreased fatty acid oxidation (PMID 22552402)
- [Cisplatin results in decreased fatty acid oxidation] which results in decreased oxidation of Linoleic Acid (PMID 22552402)
- Cisplatin results in decreased intein-mediated protein splicing (PMID 27609519)
